ATP5MF (ATP synthase, H+ transporting, mitochondrial Fo complex, subunit F2)
Signalling relations curated in SPIKE. Organism: Homo sapiens.

- Member of: ATPase CF(0) (complex)
- Interacts with: CRELD1 (IP) [PMID 16169070]; TRAF6 (Y2H) [PMID 17145710, 17353931]; NDUFA6 (IP) [PMID 16169070]; HAP1 (IP) [PMID 16169070, 16713569]; PRPF4 (IP) [PMID 16169070]; LPP (IP) [PMID 16169070]; FTSJ1 (Y2H) [PMID 17145710, 17353931]; KDM1A (IP) [PMID 16169070]; RPLP1 (IP) [PMID 16169070]; RAB14 (Y2H) [PMID 16169070]; RRP1 (Y2H) [PMID 16169070]; CAPNS1 (IP) [PMID 16169070]; ATG5 (Y2H) [PMID 17145710, 17353931]; NECTIN2 (IP) [PMID 16169070]; PRKAB1 (Y2H) [PMID 17145710, 17353931]; ZFPL1 (IP) [PMID 16169070]; VHL (Y2H) [PMID 17145710]; FBP1 (IP) [PMID 16169070]; ARL8B (IP) [PMID 16169070]